Insights into MiRNA Regulation of the Human Glycome
Insights into MiRNA Regulation of the Human Glycome. Brian T. Kasper, et al. Biochem Biophys Res Commun. ;445(4):774-779. PMC4015186, F2

A schematic illustration of the O-linked glycan pathway with the relevant glycosylation enzymes is shown. Pathway is annotated as in . “Highly regulated” glycogenes are denoted with an asterisk (*).
